A compound

Properties
  Formula: C42H68O15
  Exact mass: 812.4558
  Mol weight: 812.98

Classification
  Lipids > PR  Prenol lipids > PR01 Isoprenoids > PR0106 C30 isoprenoids (triterpenes) > PR010615 Oleanane triterpenoids
  Phytochemical compounds > Terpenoids > Triterpenoids (C30) > Others
  Glycosides > O-glycosides > Saponins > Triterpenoid

This compound is Bayogenin 3-O-cellobioside.
KEGG compound C08932

Cross-references
  CAS: 92622-05-4
  PubChem: 11124
  ChEBI: 2999
  LIPIDMAPS: LMPR0106150009
  KNApSAcK: C00003506
  J-GLOBAL: J2.767.402J
